Organism: Homo sapiens
Type: enzyme
EC: 2.7.11.1
Location: Cytoplasm; cytoskeleton
General function: Involved in intracellular signaling pathway
Specific function: Protein kinase with a significantly reduced Ca2+/CAM affinity and dependence compared to other members of the CaMK family. May play a role in the down-regulation of CRE-dependent gene activation probably by phosphorylation of the CREB coactivator CRTC2/TORC2 and the resulting retention of TORC2 in the cytoplasm
Domains: Pkinase (PF00069), DCX (PF03607)

Associated metabolites:
Adenosine triphosphate; ADP

Gene Ontology:
Function: protein kinase activity; protein serine/threonine kinase activity; binding; transferase activity, transferring phosphorus-containing groups; transferase activity; catalytic activity; kinase activity; nucleoside binding; purine nucleoside binding; adenyl nucleotide binding; adenyl ribonucleotide binding; atp binding
Process: intracellular signaling pathway; metabolic process; protein amino acid phosphorylation; phosphorylation; signaling pathway; signaling; phosphate metabolic process; phosphorus metabolic process; cellular metabolic process

References:
PMID 15815621, PMID 17974005, PMID 17344846

Protein: Serine/threonine-protein kinase DCLK2 (gene DCLK2, UniProt Q8N568, HMDBP01525, locus 4q31.3); also called CL2, CLICK-II, CLICK2, CaMK-like CREB regulatory kinase 2, Doublecortin domain-containing protein 3B, Doublecortin-like and CAM kinase-like 2, Doublecortin-like kinase 2